Relations of Homo sapiens FAM110C in Comparative Toxicogenomics Database, through Pathway Commons
This database curates links between chemicals and genes. Its gene-to-gene pairs are inferred by rule, often only because both genes are linked to the same chemical, so the cited papers may not show a direct effect.

FAM110C has its expression controlled by NOG [PMID 27188386].
FAM110C is affected by 17beta-estradiol [PMID 19167446, 31614463]; Delta(9)-tetrahydrocannabinol [PMID 29691375]; Lactic Acid [PMID 30851411]; N(alpha)-methyl-L-tryptophan [PMID 31054353]; Resveratrol [PMID 19167446, 23557933]; afimoxifene [PMID 21233418]; all-trans-retinoic acid [PMID 21934132]; aristolochic acid A [PMID 33212167]; benzo[a]pyrene [PMID 27901495, 30453624]; cadmium dichloride [PMID 26472689]; caffeine [PMID 35688186]; calcitriol [PMID 21592394, 26485663]; carbamazepine [PMID 25979313]; clothianidin [PMID 31626844]; coumestrol [PMID 19167446]; cyclosporin A [PMID 25562108, 27989131]; dorsomorphin [PMID 27188386]; entinostat [PMID 26272509, 27188386]; estrogen [PMID 21233418]; leflunomide [PMID 28988120]; mercury dibromide [PMID 26272509, 27188386]; nickel atom [PMID 25583101]; p-chloromercuribenzoic acid [PMID 26272509, 27188386]; permethrin [PMID 37047231]; phenylmercury acetate [PMID 26272509, 27188386].
FAM110C is affected by progesterone [PMID 21540246]; silicon dioxide [PMID 25895662]; testosterone [PMID 21592394]; trichostatin A [PMID 24935251]; urethane [PMID 28818685]; valproic acid [PMID 17292431, 23179753, 24383497, 25979313, 26272509, 27188386 and 1 more].